Curated chemical-gene interactions, Comparative Toxicogenomics Database
Organism: Rattus norvegicus

Effects on cell and tissue processes:
- Nifedipine inhibits the reaction [the compound results in increased regulation of blood pressure], in Blood Vessels (PMID 1685570)
- the compound results in increased regulation of blood pressure, in Blood Vessels (PMID 1685570)
- Staurosporine inhibits the reaction [the compound results in increased regulation of blood pressure], in Blood Vessels (PMID 1685570)
- Nifedipine inhibits the reaction [the compound results in increased vasoconstriction], in Blood Vessels (PMID 2993928)
- Phenoxybenzamine inhibits the reaction [the compound results in increased vasoconstriction], in Blood Vessels (PMID 2993928)
- Phenoxybenzamine promotes the reaction [Nifedipine inhibits the reaction [the compound results in increased vasoconstriction]], in Blood Vessels (PMID 2993928)
- the compound results in increased vasoconstriction, in Blood Vessels (PMID 2993928)

Compound: St 587 (MeSH C030655)
